Pathway: CTP biosynthesis via de novo pathway
Organism: Acidovorax sp. (strain JS42)

Class: Pyrimidine metabolism

Sub-pathway: UDP from UMP (UMPK route)
Step 1 of 1: Uridylate kinase, gene pyrH (Ajs_2583), UniProt A1W916, EC 2.7.4.22
  UMP + ATP = UDP + ADP [RHEA:24400]
  Regulation: Inhibited by UTP.
  Location: Cytoplasm
  Function: Catalyzes the reversible phosphorylation of UMP to UDP.
  Evidence for the pathway: by sequence model

Sub-pathway: CTP from UDP
Step 2 of 2: CTP synthase, gene pyrG (Ajs_1000), UniProt A1W4R3, EC 6.3.4.2
  UTP + L-glutamine + ATP + H2O = CTP + L-glutamate + ADP + phosphate + 2 H(+) [RHEA:26426]
  L-glutamine + H2O = L-glutamate + NH4(+) [RHEA:15889]
  UTP + NH4(+) + ATP = CTP + ADP + phosphate + 2 H(+) [RHEA:16597]
  Regulation: Allosterically activated by GTP, when glutamine is the substrate; GTP has no effect on the reaction when ammonia is the substrate. The allosteric effector GTP functions by stabilizing the protein conformation that binds the tetrahedral intermediate(s) formed during glutamine hydrolysis. Inhibited by the product CTP, via allosteric rather than competitive inhibition.
  Function: Catalyzes the ATP-dependent amination of UTP to CTP with either L-glutamine or ammonia as the source of nitrogen. Regulates intracellular CTP levels through interactions with the four ribonucleotide triphosphates.
  Evidence for the pathway: by sequence model
